Gluconeogenesis in Corynebacterium glutamicum (strain ATCC 13032 / DSM 20300 / JCM 1318 / BCRC 11384 / CCUG 27702 / LMG 3730 / NBRC 12168 / NCIMB 10025 / NRRL B-2784 / 534)

Class: Carbohydrate biosynthesis

Member: Fructose-1,6-bisphosphatase class 2, gene glpX (Cgl1019), UniProt Q6M6E7, EC 3.1.3.11
  beta-D-fructose 1,6-bisphosphate + H2O = beta-D-fructose 6-phosphate + phosphate [RHEA:11064] PMID:12904832
  Cofactors: Mn(2+), Mg(2+)
  Regulation: Inhibited by the monovalent cation Li(+) with an inhibition constant of 140 uM. Also inhibited by AMP and phosphoenolpyruvate and to a lesser extent by phosphate, fructose 6-phosphate, fructose 2,6-bisphosphate, and UDP. ATP and ADP have no significant effects on FBPase activity.
  Location: Cytoplasm
Member: Phosphoenolpyruvate carboxykinase [GTP], gene pckG (Cgl2863), UniProt Q9AEM1, EC 4.1.1.32
  oxaloacetate + GTP = phosphoenolpyruvate + GDP + CO2 [RHEA:10388]
  Cofactors: Mn(2+)
  Location: Cytoplasm
  Evidence for the pathway: by sequence model
Member: Glucose-6-phosphate isomerase, gene pgi (Cgl0851), UniProt Q8NS31, EC 5.3.1.9
  alpha-D-glucose 6-phosphate = beta-D-fructose 6-phosphate [RHEA:11816]
  Location: Cytoplasm
  Function: Catalyzes the reversible isomerization of glucose-6-phosphate to fructose-6-phosphate.
  Evidence for the pathway: by sequence model
Member: Triosephosphate isomerase, gene tpiA (Cgl1586), UniProt P19583, EC 5.3.1.1
  D-glyceraldehyde 3-phosphate = dihydroxyacetone phosphate [RHEA:18585]
  Location: Cytoplasm
  Function: Involved in the gluconeogenesis. Catalyzes stereospecifically the conversion of dihydroxyacetone phosphate (DHAP) to D-glyceraldehyde-3-phosphate (G3P).
  Evidence for the pathway: by sequence model
